USP2 (Homo sapiens): relations recorded in PhosphoSitePlus

USP2 has its phosphorylation controlled by ATM [PMID 36436562]; SRC [PMID 29490279]; TGFBR2 [PMID 29490279].